single-stranded nucleic acid-binding protein
KEGG ortholog K28513
Symbol: SBP1
